ABCC1
Type: protein
Organism: Homo sapiens
Identifier: P33527
Protein name: ATP-binding cassette sub-family C member 1

Curated causal relations that act on it:
- (S)-verapamil (chemical) up-regulates the activity of ABCC1 by chemical activation.
  Evidence (PMID 17646169; Mesocricetus auratus): (S)-Verapamil acts as a "killer" by activation of MRP1-mediated GSH efflux, leading to the death of potentially resistant tumor cells.
- CSNK2A1 (Casein kinase II subunit alpha) up-regulates ABCC1 by phosphorylation at Thr249 (WSLNKEDtSEQVVPV).
  Evidence (PMID 22695718; Homo sapiens): Casein kinase 2_ regulates multidrug resistance-associated protein 1 function via phosphorylation of thr249. This study supports a model in which ck2_ potentiates mrp1 function via direct phosphorylation of thr249.
- MYCN (N-myc proto-oncogene protein) increases the expression of ABCC1 by transcriptional regulation (indirect).
  Evidence (PMID 7923112; Homo sapiens): Decreased expression of the N-myc oncogene in neuroblastoma cell lines SH-SY5Y and BE(2)-C, following treatment with retinoic acid, was paralleled by down-regulation of MRP gene expression, contrasting with increased expression of the MDR1 gene.
- daunorubicin (chemical) down-regulates the activity of ABCC1 by chemical inhibition.
  Evidence (PMID 9647783; Homo sapiens, small cell lung cancer cell line): Unconjugated Dox and Dau failed to inhibit the transport of LTC4, whereas 30 microM GS-Dox or GS-Dau conjugates completely inhibited the transport.
- doxorubicin (chemical) down-regulates the activity of ABCC1 by chemical inhibition.
  Evidence (PMID 9647783; Homo sapiens, small cell lung cancer cell line): Unconjugated Dox and Dau failed to inhibit the transport of LTC4, whereas 30 microM GS-Dox or GS-Dau conjugates completely inhibited the transport.